# Pyrvinium
KEGG drug group DG01027

## Members
- C07412  Pyrvinium
- D00489  Pyrvinium pamoate (JAN/USP)

## Comment
- ATC code: P02CX01
